Curated chemical-gene interactions, Comparative Toxicogenomics Database (part 1 of 3)
Organism: Homo sapiens

The compound results in decreased phosphorylation of protein:
- CHEK2, TP53 (PMID 22119920)
- MAPK1, MAPK3 (PMID 24568969)
- AKT1 (PMID 12640124)
- FOXO3 (PMID 25856345)
- GSK3B (PMID 20090934)
- MYL7 (PMID 15621049)
- NOS3 (PMID 16442496)
- RPS6KB1 (PMID 25663935)

The compound results in decreased expression of protein:
- BIRC2, BIRC5 (PMID 15065019)
- CDKN1A (PMID 22290291)
- CHEK1 (PMID 22409540)
- CTNNB1 (PMID 11739494)
- FOXP1 (PMID 25663935)
- HIF1A (PMID 14726529)
- HSPA1A (PMID 20090934)
- MCL1 (PMID 23353698)
- VIM (PMID 25856345)

The compound results in decreased activity of protein:
- PIK3CA, PIK3R1 (PMID 19036708)
- ABCB11 (PMID 20829430)
- AKT1 (PMID 12556562)
- MMP9 (PMID 22033475)
- PIK3CB (PMID 11931710)

The compound results in increased expression of protein:
- CDH1 (PMID 25856345)
- EEF1A2 (PMID 37051183)
- GDF15 (PMID 23178381)
- PDCD4 (PMID 17259349)
- SELENOP (PMID 24535192)

The compound results in decreased expression of mRNA:
- BIRC2, BIRC5 (PMID 15065019)
- KLF6 (PMID 22486562)
- MALAT1 (PMID 29119387)

The compound results in increased expression of mRNA:
- CCND2 (PMID 14745455)
- G6PC1 (PMID 24535192)
- PDCD4 (PMID 17259349)

The compound results in increased phosphorylation of protein:
- MAPK1, MAPK3 (PMID 19139269)
- CTNNB1 (PMID 28163245)

The compound results in decreased susceptibility to protein:
- IGF2 (PMID 24055520)
- MT3 (PMID 19767621)

The compound results in increased activity of protein:
- ALPI (PMID 16598758)

The compound results in decreased methylation of promoter:
- CCND2 (PMID 14745455)

The compound affects the susceptibility to protein:
- FAS (PMID 31445927)

The compound affects the localization of protein:
- HSF1 (PMID 20090934)

The compound results in decreased expression of protein alternative form:
- HSPA1A (PMID 20090934)

The compound results in decreased expression of:
- MMP2 (PMID 23707804)

The compound results in decreased activity of protein alternative form:
- SCG2 (PMID 9473216)

The compound results in increased susceptibility to protein:
- TNF (PMID 31445927)

The compound results in decreased secretion of protein:
- VEGFA (PMID 19779139)

Interactions in context:
- AKT1 protein modified form inhibits the reaction [the compound inhibits the reaction [[[ABT-737 co-treated with Benzo(a)pyrene] co-treated with [sodium arsenite results in increased abundance of Arsenic]] results in decreased cleavage of CASP3 protein]] (PMID 32802178)
- AKT1 protein modified form inhibits the reaction [the compound inhibits the reaction [[[ABT-737 co-treated with Benzo(a)pyrene] co-treated with [sodium arsenite results in increased abundance of Arsenic]] results in decreased cleavage of PARP1 protein]] (PMID 32802178)
- AKT1 protein modified form inhibits the reaction [the compound inhibits the reaction [[[sodium arsenite results in increased abundance of Arsenic] which co-treated with Benzo(a)pyrene] results in increased expression of MCL1 protein]] (PMID 32802178)
- the compound inhibits the reaction [1-Methyl-4-phenylpyridinium results in increased phosphorylation of AKT1 protein] (PMID 37051183)
- the compound inhibits the reaction [4-hydroxyestradiol results in increased phosphorylation of AKT1 protein] (PMID 15050414)
- the compound inhibits the reaction [7,8-Dihydro-7,8-dihydroxybenzo(a)pyrene 9,10-oxide results in increased activity of and results in increased phosphorylation of AKT1 protein] (PMID 19801633)
- the compound inhibits the reaction [arsenite results in increased phosphorylation of AKT1 protein] (PMID 24024143)
- the compound inhibits the reaction [arsenite results in increased phosphorylation of and results in increased activity of AKT1 protein] (PMID 11788791)
- the compound inhibits the reaction [baicalein results in increased phosphorylation of AKT1 protein] (PMID 18025287)
- the compound inhibits the reaction [bisphenol AF results in increased phosphorylation of AKT1 protein] (PMID 30590302)
- the compound inhibits the reaction [butylbenzyl phthalate results in increased phosphorylation of AKT1 protein] (PMID 25081364)
- the compound inhibits the reaction [C5 protein results in increased phosphorylation of AKT1 protein] (PMID 16116186)
- the compound inhibits the reaction [Caffeine results in increased phosphorylation of AKT1 protein] (PMID 18201823)
- the compound inhibits the reaction [Camptothecin results in increased phosphorylation of AKT1 protein] (PMID 30851366)
- the compound inhibits the reaction [Capsaicin results in increased phosphorylation of AKT1 protein] (PMID 19139269)
- the compound inhibits the reaction [Copper results in increased phosphorylation of and results in increased activity of AKT1 protein] (PMID 16973122)
- the compound inhibits the reaction [Copper Sulfate results in increased phosphorylation of and results in increased activity of AKT1 protein] (PMID 16973122)
- the compound inhibits the reaction [CXCL2 protein results in increased phosphorylation of and results in increased activity of AKT1 protein] (PMID 15608143)
- the compound inhibits the reaction [CXCL8 results in increased phosphorylation of AKT1 protein] (PMID 21742513)
- the compound inhibits the reaction [Diethylhexyl Phthalate results in increased phosphorylation of AKT1 protein] (PMID 28065941)
- the compound inhibits the reaction [Estrone results in increased phosphorylation of AKT1 protein] (PMID 21767602)
- the compound inhibits the reaction [formononetin promotes the reaction [Hydrogen Peroxide results in increased phosphorylation of AKT1 protein]] (PMID 34077701)
- the compound inhibits the reaction [Hexanones results in increased phosphorylation of AKT1 protein] (PMID 14757120)
- the compound inhibits the reaction [Humic Substances results in increased phosphorylation of AKT1 protein] (PMID 19686714)
- the compound inhibits the reaction [Hydrocarbons, Chlorinated results in increased phosphorylation of AKT1 protein] (PMID 14757120)
- the compound inhibits the reaction [IGF1 protein results in increased phosphorylation of AKT1 protein] (PMID 16499871, 16682453, 17520698)
- the compound inhibits the reaction [[IL3 protein co-treated with CSF2 protein co-treated with FLT3LG protein co-treated with KITLG protein] results in increased phosphorylation of AKT1 protein] (PMID 23001822)
- the compound inhibits the reaction [INS protein results in increased phosphorylation of AKT1 protein] (PMID 17550345, 24748653)
- the compound inhibits the reaction [Liraglutide inhibits the reaction [Hydrogen Peroxide results in decreased phosphorylation of AKT1 protein]] (PMID 31173752)
- the compound inhibits the reaction [[[MPO protein co-treated with Chlorides co-treated with Threonine co-treated with Hydrogen Peroxide] results in increased chemical synthesis of Acrolein] which results in increased phosphorylation of AKT1 protein] (PMID 26262998)
- the compound inhibits the reaction [N(6)-(3-iodobenzyl)-5'-N-methylcarboxamidoadenosine results in increased phosphorylation of AKT1 protein] (PMID 16116186)
- the compound inhibits the reaction [N-Formylmethionine Leucyl-Phenylalanine results in increased phosphorylation of AKT1 protein] (PMID 34144024)
- the compound inhibits the reaction [Nifedipine promotes the reaction [[Hydrogen Peroxide co-treated with Simvastatin] results in increased phosphorylation of AKT1 protein]] (PMID 20562903)
- the compound inhibits the reaction [NTS protein results in increased phosphorylation of and results in increased activity of AKT1 protein] (PMID 15177934)
- the compound inhibits the reaction [nuciferine inhibits the reaction [[Glucose deficiency co-treated with Oxygen deficiency] results in decreased phosphorylation of AKT1 protein]] (PMID 38528077)
- the compound inhibits the reaction [ochratoxin A results in increased phosphorylation of AKT1 protein] (PMID 25002221)
- the compound inhibits the reaction [Oxygen deficiency results in increased phosphorylation of AKT1 protein] (PMID 20153296)
- the compound inhibits the reaction [Simvastatin promotes the reaction [[Nifedipine co-treated with Hydrogen Peroxide] results in increased phosphorylation of AKT1 protein]] (PMID 20562903)
- the compound inhibits the reaction [[[sodium arsenite results in increased abundance of Arsenic] which co-treated with Benzo(a)pyrene] results in increased phosphorylation of AKT1 protein] (PMID 32802178)
- the compound inhibits the reaction [sodium arsenite results in increased phosphorylation of AKT1 protein] (PMID 12482858)
- the compound inhibits the reaction [sodium arsenite results in increased phosphorylation of and results in increased activity of AKT1 protein] (PMID 12614848)
- the compound inhibits the reaction [tetrachlorodian results in increased phosphorylation of AKT1 protein] (PMID 33582643)
- the compound inhibits the reaction [Tetradecanoylphorbol Acetate results in increased phosphorylation of AKT1 protein] (PMID 34144024)
- the compound inhibits the reaction [TNF protein results in increased phosphorylation of AKT1 protein] (PMID 22556157)
- the compound inhibits the reaction [Trp-Lys-Tyr-Met-Val-Met results in increased phosphorylation of AKT1 protein] (PMID 34144024)
- the compound inhibits the reaction [Zinc results in increased phosphorylation of AKT1 protein] (PMID 15980035, 17513037)
- the compound inhibits the reaction [Zinc results in increased phosphorylation of and results in increased activity of AKT1 protein] (PMID 16973122)
- the compound inhibits the reaction [Zinc Sulfate results in increased phosphorylation of AKT1 protein] (PMID 15355987)
- the compound inhibits the reaction [Zinc Sulfate results in increased phosphorylation of and results in increased activity of AKT1 protein] (PMID 16973122)
- the compound promotes the reaction [asiatic acid results in decreased phosphorylation of AKT1 protein] (PMID 38567545)
- the compound promotes the reaction [evodiamine results in decreased phosphorylation of AKT1 protein] (PMID 20005289)
- the compound inhibits the reaction [nuciferine inhibits the reaction [[Glucose deficiency co-treated with Oxygen deficiency] results in decreased phosphorylation of AKT2 protein]] (PMID 38528077)
- the compound inhibits the reaction [nuciferine inhibits the reaction [[Glucose deficiency co-treated with Oxygen deficiency] results in decreased phosphorylation of AKT3 protein]] (PMID 38528077)
- the compound promotes the reaction [Methotrexate results in increased activity of ALPI protein] (PMID 16598758)
- the compound inhibits the reaction [Doxorubicin promotes the reaction [ATM protein results in increased phosphorylation of TP53 protein]] (PMID 15489221)
- the compound inhibits the reaction [Mustard Gas results in increased phosphorylation of ATM protein] (PMID 22119920)
- the compound inhibits the reaction [Acrolein results in increased phosphorylation of BAD protein] (PMID 19596284)
- the compound inhibits the reaction [CXCL2 protein results in increased phosphorylation of BAD protein] (PMID 15608143)
- the compound inhibits the reaction [Hydrogen Peroxide inhibits the reaction [Arsenic Trioxide results in increased expression of BAX protein]] (PMID 15142122)
- the compound inhibits the reaction [Leukotriene B4 results in increased expression of BAX protein] (PMID 15970427)
- the compound inhibits the reaction [Liraglutide inhibits the reaction [Hydrogen Peroxide results in increased expression of BAX protein]] (PMID 31173752)
- Atropine inhibits the reaction [[oxotremorine M co-treated with the compound] inhibits the reaction [oxophenylarsine results in increased phosphorylation of BCAR1 protein]] (PMID 10537051)
- [oxotremorine M co-treated with the compound] inhibits the reaction [oxophenylarsine results in increased phosphorylation of BCAR1 protein] (PMID 10537051)
- the compound inhibits the reaction [oxotremorine M results in increased phosphorylation of BCAR1 protein] (PMID 10537051)
- the compound inhibits the reaction [Ethanol results in increased expression of BCL2 protein] (PMID 21410490)
- the compound inhibits the reaction [[Hydrogen Peroxide co-treated with Arsenic Trioxide] results in decreased expression of BCL2 protein] (PMID 15142122)
- the compound inhibits the reaction [Hydrogen Peroxide results in increased phosphorylation of BCL2 protein] (PMID 15142122)
- the compound inhibits the reaction [Liraglutide inhibits the reaction [Hydrogen Peroxide results in decreased expression of BCL2 protein]] (PMID 31173752)
- the compound inhibits the reaction [Hydrogen Peroxide inhibits the reaction [Arsenic Trioxide results in decreased expression of BCL2L1 protein]] (PMID 15142122)
- the compound promotes the reaction [Ethanol results in increased degradation of BECN1 protein] (PMID 21410490)
- the compound inhibits the reaction [Acrolein results in increased expression of BIRC2 protein] (PMID 19596284)
- the compound inhibits the reaction [Acrolein results in increased expression of BIRC3 protein] (PMID 19596284)
- the compound promotes the reaction [baicalein results in decreased expression of BIRC5 protein] (PMID 18025287)
- the compound inhibits the reaction [C5 protein results in decreased expression of IL12A mRNA] (PMID 16116186)
- the compound inhibits the reaction [C5 protein results in decreased expression of [IL12A protein binds to IL12B protein]] (PMID 16116186)
- the compound inhibits the reaction [C5 protein results in decreased expression of IL12B mRNA] (PMID 16116186)
- the compound inhibits the reaction [C5 protein results in decreased expression of IL23A mRNA] (PMID 16116186)
- ABT-737 promotes the reaction [the compound promotes the reaction [Celecoxib results in increased cleavage of CASP3 protein]] (PMID 20104024)
- MCL1 protein inhibits the reaction [the compound inhibits the reaction [[[ABT-737 co-treated with Benzo(a)pyrene] co-treated with [sodium arsenite results in increased abundance of Arsenic]] results in decreased cleavage of CASP3 protein]] (PMID 32802178)
- the compound inhibits the reaction [[[ABT-737 co-treated with Benzo(a)pyrene] co-treated with [sodium arsenite results in increased abundance of Arsenic]] results in decreased cleavage of CASP3 protein] (PMID 32802178)
- the compound inhibits the reaction [Hydrogen Peroxide inhibits the reaction [Arsenic Trioxide results in increased activity of CASP3 protein]] (PMID 15142122)
- the compound inhibits the reaction [Liraglutide inhibits the reaction [Hydrogen Peroxide results in increased cleavage of CASP3 protein]] (PMID 31173752)
- the compound promotes the reaction [Celecoxib results in increased cleavage of CASP3 protein] (PMID 20104024)
- the compound promotes the reaction [Doxorubicin results in increased cleavage of and results in increased activity of CASP3 protein] (PMID 17935137)
- the compound promotes the reaction [Etoposide results in increased cleavage of and results in increased activity of CASP3 protein] (PMID 17935137)
- the compound promotes the reaction [ochratoxin A results in increased activity of CASP3 protein] (PMID 25002221)
- the compound promotes the reaction [ochratoxin A results in increased activity of CASP7 protein] (PMID 25002221)
- ABT-737 promotes the reaction [the compound promotes the reaction [Celecoxib results in increased cleavage of CASP8 protein]] (PMID 20104024)
- the compound promotes the reaction [Celecoxib results in increased cleavage of CASP8 protein] (PMID 20104024)
- ABT-737 promotes the reaction [the compound promotes the reaction [Celecoxib results in increased cleavage of CASP9 protein]] (PMID 20104024)
- the compound promotes the reaction [Celecoxib results in increased cleavage of CASP9 protein] (PMID 20104024)
- the compound promotes the reaction [Doxorubicin results in increased cleavage of CASP9 protein] (PMID 17935137)
- the compound promotes the reaction [Etoposide results in increased cleavage of CASP9 protein] (PMID 17935137)
- the compound inhibits the reaction [CAV1 protein results in increased susceptibility to Hydrogen Peroxide] (PMID 12640124)
- the compound inhibits the reaction [CAV1 protein results in increased susceptibility to sodium arsenite] (PMID 12640124)
- [2-(2-chloro-4-iodophenylamino)-N-cyclopropylmethoxy-3,4-difluoro-5-bromobenzamide co-treated with the compound] inhibits the reaction [Cadmium Chloride results in increased expression of CCNB1 protein] (PMID 26385184)
- [2-(2-chloro-4-iodophenylamino)-N-cyclopropylmethoxy-3,4-difluoro-5-bromobenzamide co-treated with the compound] inhibits the reaction [EGF protein results in increased expression of CCNB1 protein] (PMID 26385184)
- the compound inhibits the reaction [4-(N-methyl-N-nitrosamino)-1-(3-pyridyl)-1-butanone results in increased expression of CCND1 mRNA] (PMID 28321046)
- the compound inhibits the reaction [7,8-Dihydro-7,8-dihydroxybenzo(a)pyrene 9,10-oxide results in increased expression of CCND1 protein] (PMID 19801633)
- the compound inhibits the reaction [tetrachlorodian results in increased expression of CCND1 mRNA] (PMID 36190352)
- the compound inhibits the reaction [tetrachlorodian results in increased expression of CCND1 protein] (PMID 33582643)
- [2-(2-chloro-4-iodophenylamino)-N-cyclopropylmethoxy-3,4-difluoro-5-bromobenzamide co-treated with the compound] inhibits the reaction [Cadmium Chloride results in increased expression of CCNE1 protein] (PMID 26385184)
- [2-(2-chloro-4-iodophenylamino)-N-cyclopropylmethoxy-3,4-difluoro-5-bromobenzamide co-treated with the compound] inhibits the reaction [EGF protein results in increased expression of CCNE1 protein] (PMID 26385184)
- the compound inhibits the reaction [IL3 protein results in decreased expression of CCR3 protein] (PMID 11544337)
- the compound inhibits the reaction [Oxygen deficiency results in increased expression of CD36 mRNA] (PMID 19640849)
- the compound inhibits the reaction [hydroxyflutamide results in decreased phosphorylation of CDH2 protein] (PMID 28163245)
- the compound inhibits the reaction [Testosterone results in decreased phosphorylation of CDH2 protein] (PMID 28163245)
- the compound inhibits the reaction [nuciferine inhibits the reaction [[Glucose deficiency co-treated with Oxygen deficiency] results in increased localization of CDH5 protein]] (PMID 38528077)
- [2-(2-chloro-4-iodophenylamino)-N-cyclopropylmethoxy-3,4-difluoro-5-bromobenzamide co-treated with the compound] inhibits the reaction [Cadmium Chloride results in increased expression of CDK1 protein] (PMID 26385184)
- [2-(2-chloro-4-iodophenylamino)-N-cyclopropylmethoxy-3,4-difluoro-5-bromobenzamide co-treated with the compound] inhibits the reaction [EGF protein results in increased expression of CDK1 protein] (PMID 26385184)
- the compound promotes the reaction [baicalein results in decreased phosphorylation of CDK1 protein] (PMID 18025287)
- [2-(2-chloro-4-iodophenylamino)-N-cyclopropylmethoxy-3,4-difluoro-5-bromobenzamide co-treated with the compound] inhibits the reaction [Cadmium Chloride results in increased expression of CDK2 protein] (PMID 26385184)
- [2-(2-chloro-4-iodophenylamino)-N-cyclopropylmethoxy-3,4-difluoro-5-bromobenzamide co-treated with the compound] inhibits the reaction [EGF protein results in increased expression of CDK2 protein] (PMID 26385184)
- the compound inhibits the reaction [Aspirin results in increased expression of CDKN1A protein] (PMID 21617849)
- the compound inhibits the reaction [Docetaxel results in increased expression of CDKN1A protein] (PMID 20878124)
- the compound promotes the reaction [Doxorubicin results in increased expression of CDKN1B protein] (PMID 17935137)
- the compound promotes the reaction [Etoposide results in increased expression of CDKN1B protein] (PMID 17935137)
- the compound inhibits the reaction [CGP 12177 results in increased activity of CFTR protein] (PMID 15563584)
- the compound inhibits the reaction [Carmustine results in increased phosphorylation of and results in increased activity of CHEK1 protein] (PMID 19261750)
- the compound inhibits the reaction [Mustard Gas results in increased phosphorylation of CHEK1 protein] (PMID 22119920)
- the compound inhibits the reaction [2-chloroethyl ethyl sulfide results in increased phosphorylation of CHEK2 protein] (PMID 19111594)
- the compound inhibits the reaction [Mustard Gas results in increased phosphorylation of CHEK2 protein] (PMID 22119920)
- the compound inhibits the reaction [cobaltous chloride results in decreased expression of COL18A1 mRNA] (PMID 13679210)
- the compound inhibits the reaction [cobaltous chloride results in decreased expression of COL18A1 protein] (PMID 13679210)
- the compound inhibits the reaction [Acetaldehyde results in increased expression of COL1A2 mRNA] (PMID 11343241)
- the compound inhibits the reaction [[4-tert-octylphenol co-treated with 4-nonylphenol] results in increased phosphorylation of CREB1 protein] (PMID 23626723)
- the compound inhibits the reaction [CXCL2 protein results in increased phosphorylation of CREB1 protein] (PMID 15608143)
- the compound inhibits the reaction [Dust analog results in increased expression of CRP mRNA] (PMID 16263508)
- the compound inhibits the reaction [Dust results in increased expression of CRP mRNA] (PMID 16263508)
- the compound inhibits the reaction [Particulate Matter analog results in increased expression of CRP mRNA] (PMID 16263508)
- the compound inhibits the reaction [Particulate Matter results in increased expression of CRP mRNA] (PMID 16263508)
- the compound inhibits the reaction [Vehicle Emissions analog results in increased expression of CRP mRNA] (PMID 16263508)
- the compound inhibits the reaction [Vehicle Emissions results in increased expression of CRP mRNA] (PMID 16263508)
- the compound inhibits the reaction [[IL3 protein co-treated with CSF2 protein co-treated with FLT3LG protein co-treated with KITLG protein] results in increased expression of LAT2 protein] (PMID 23001822)
- the compound inhibits the reaction [[IL3 protein co-treated with CSF2 protein co-treated with FLT3LG protein co-treated with KITLG protein] results in increased phosphorylation of RPS6 protein] (PMID 23001822)
- the compound inhibits the reaction [4-(N-methyl-N-nitrosamino)-1-(3-pyridyl)-1-butanone results in increased expression of CTNNB1 protein] (PMID 28321046)
- the compound inhibits the reaction [hydroxyflutamide results in decreased phosphorylation of CTNNB1 protein] (PMID 28163245)
- the compound inhibits the reaction [Testosterone results in decreased phosphorylation of CTNNB1 protein] (PMID 28163245)
- the compound inhibits the reaction [CXCL2 protein results in increased phosphorylation of and results in increased activity of MAPK1 protein] (PMID 15608143)
- the compound inhibits the reaction [CXCL2 protein results in increased phosphorylation of and results in increased activity of MAPK3 protein] (PMID 15608143)
- the compound inhibits the reaction [CXCL8 protein results in increased activity of CXCR2 protein] (PMID 12975484)
- the compound inhibits the reaction [CXCL8 results in decreased susceptibility to Cisplatin] (PMID 21742513)
- the compound inhibits the reaction [CXCL8 results in decreased susceptibility to Paclitaxel] (PMID 21742513)
- the compound inhibits the reaction [nickel subsulfide results in increased expression of CXCL8 mRNA] (PMID 11978798)
- [Filipin co-treated with Chlorpromazine co-treated with the compound] inhibits the reaction [Particulate Matter results in increased expression of CYP1A1 mRNA] (PMID 29724254)
- [Filipin co-treated with Chlorpromazine co-treated with the compound] inhibits the reaction [Particulate Matter results in increased expression of CYP1B1 mRNA] (PMID 29724254)
- the compound inhibits the reaction [Arachidonic Acid promotes the reaction [CYP2E1 protein results in increased expression of KLF6 mRNA]] (PMID 22486562)
- the compound inhibits the reaction [CYP2E1 protein results in increased expression of KLF6 mRNA] (PMID 22486562)
- the compound inhibits the reaction [CYP4Z1 protein results in increased expression of TIMP2 mRNA] (PMID 22841774)
- the compound inhibits the reaction [CYP4Z1 protein results in increased expression of VEGFA mRNA] (PMID 22841774)
- the compound inhibits the reaction [Curcumin results in increased expression of DDIT3 mRNA] (PMID 17171638)
- the compound inhibits the reaction [Curcumin results in increased expression of DDIT3 protein] (PMID 17171638)
- the compound inhibits the reaction [4-(N-methyl-N-nitrosamino)-1-(3-pyridyl)-1-butanone results in increased expression of DKK1 mRNA] (PMID 28321046)
- the compound inhibits the reaction [[4-tert-octylphenol co-treated with 4-nonylphenol] results in decreased expression of DNMT3A protein] (PMID 23626723)
- the compound inhibits the reaction [[4-tert-octylphenol co-treated with 4-nonylphenol] results in decreased expression of DNMT3B protein] (PMID 23626723)
- the compound inhibits the reaction [[4-tert-octylphenol co-treated with 4-nonylphenol] results in decreased expression of DNMT3L protein] (PMID 23626723)
- [the compound co-treated with 1-Methyl-4-phenylpyridinium] results in increased expression of EEF1A2 protein (PMID 37051183)
- the compound inhibits the reaction [EGF protein results in increased phosphorylation of EGFR protein] (PMID 25856345)
- the compound inhibits the reaction [EGF protein results in increased phosphorylation of MAPK1 protein] (PMID 25856345)
- the compound inhibits the reaction [EGF protein results in increased phosphorylation of MAPK3 protein] (PMID 25856345)
- the compound inhibits the reaction [EGF protein results in increased phosphorylation of SRC protein] (PMID 25856345)
- the compound inhibits the reaction [NTS protein results in increased phosphorylation of and results in increased activity of EGFR protein] (PMID 15177934)
- the compound inhibits the reaction [tetrachlorodian results in increased expression of EGFR mRNA] (PMID 36190352)
- the compound inhibits the reaction [IGF1 protein results in increased phosphorylation of EIF4EBP1 protein] (PMID 12569580)
- the compound inhibits the reaction [INS protein results in increased expression of EIF4EBP1 protein modified form] (PMID 20936651)
- the compound inhibits the reaction [[[sodium arsenite results in increased abundance of Arsenic] which co-treated with Benzo(a)pyrene] results in increased phosphorylation of EIF4EBP1 protein] (PMID 32802178)
- the compound inhibits the reaction [tetrachlorodian results in increased expression of ELK1 mRNA] (PMID 36190352)
- the compound inhibits the reaction [testosterone-3-carboxymethyloxime-bovine serum albumin conjugate results in increased expression of EPOR mRNA] (PMID 20189893)
- the compound promotes the reaction [Histamine results in increased expression of F3] (PMID 16009787)
- the compound inhibits the reaction [evodiamine results in increased expression of FASLG protein] (PMID 20005289)
- the compound inhibits the reaction [FGF7 protein results in increased expression of PLAC1 mRNA] (PMID 15803460)
- the compound inhibits the reaction [tetrachlorodian results in increased expression of FKBP1A mRNA] (PMID 36190352)
- the compound inhibits the reaction [arsenic trichloride results in increased phosphorylation of FLNA protein] (PMID 25944616)
- the compound inhibits the reaction [Dieldrin results in increased expression of FOS mRNA] (PMID 31068361)

Compound: Wortmannin (MeSH D000077191)
